Relations of Homo sapiens VAMP5 in Comparative Toxicogenomics Database, through Pathway Commons
Pathway Commons computed the links between genes from records about chemicals. Many just mean that two genes share a chemical or a treatment in the cited papers.

VAMP5 has its expression controlled by NOG [PMID 27188386].
VAMP5 is affected by 17beta-estradiol [PMID 31614463]; Arsenic [PMID 18414638]; CGP 52608 [PMID 28238834]; Lactic Acid [PMID 30851411]; aristolochic acid A [PMID 33212167]; benzo[a]pyrene [PMID 20106945, 21632981, 22228805, 27901495]; bisphenol F [PMID 31601247]; cadmium atom [PMID 31738976]; calcitriol [PMID 21592394]; cisplatin [PMID 27392435]; dorsomorphin [PMID 27188386]; doxorubicin [PMID 29803840]; entinostat [PMID 27188386]; fulvestrant [PMID 31601247]; nickel sulfate [PMID 22714537]; paracetamol [PMID 21420995, 29067470, 33387578]; phenylmercury acetate [PMID 26272509, 27188386]; silicon dioxide [PMID 25895662]; sunitinib [PMID 31533062]; temozolomide [PMID 31758290]; testosterone [PMID 21592394]; trichostatin A [PMID 24935251]; tris(2-butoxyethyl) phosphate [PMID 29024780]; urethane [PMID 28818685]; valproic acid [PMID 23179753, 24935251, 26272509, 27188386, 28001369, 29154799].
VAMP5 is in a complex with RORA.